Contrast Media
Homo sapiens, Comparative Toxicogenomics Database, MeSH D003287

Contrast Media results in decreased phosphorylation of protein:
- AKT1, FOXO1, FOXO3 (PMID 25603236)

Contrast Media affects the phosphorylation of protein:
- MAPK1, MAPK3 (PMID 25603236)

Contrast Media results in decreased expression of protein:
- PIM1 (PMID 25603236)

Interactions in context:
- Plant Extracts inhibits the reaction [Contrast Media results in decreased phosphorylation of AKT1 protein] (PMID 25603236)
- Plant Extracts inhibits the reaction [Contrast Media results in decreased phosphorylation of FOXO1 protein] (PMID 25603236)
- Plant Extracts inhibits the reaction [Contrast Media results in decreased phosphorylation of FOXO3A protein] (PMID 25603236)
- Plant Extracts affects the reaction [Contrast Media affects the phosphorylation of MAPK1 protein] (PMID 25603236)
- Plant Extracts affects the reaction [Contrast Media affects the phosphorylation of MAPK3 protein] (PMID 25603236)
- Plant Extracts inhibits the reaction [Contrast Media results in decreased expression of PIM1 protein] (PMID 25603236)

Effects on cell and tissue processes:
- Contrast Media results in decreased cell population proliferation, in Kidney Tubules, Proximal, Cell Line, Transformed (PMID 25603236)
- Plant Extracts inhibits the reaction [Contrast Media results in decreased cell population proliferation], in Kidney Tubules, Proximal, Cell Line, Transformed (PMID 25603236)
